Nezastomig (USAN)
KEGG drug D12566

Properties:
  Formula: C6488H9983N1723O2024S43
  Exact mass: 145792.9201
  Mol weight: 145882.89
  Type: Peptide Bispecific antibody
  Sequence: (Heavy chain) QVQLVESGGG VVQPGRSLRL SCAASGFTFS SYGMHWVRQA PGKGLEWVAF MSYDGSNKFY SDSVKGRFTI SRDNSRKMLF LQMNNLRAED TAVYYCARDQ YYDFLTDHGV FDYWGQGTLV TVSSASTKGP SVFPLAPCSR STSESTAALG CLVKDYFPEP VTVSWNSGAL TSGVHTFPAV LQSSGLYSLS SVVTVPSSSL GTKTYTCNVD HKPSNTKVDK RVESKYGPPC PPCPAPPVAG PSVFLFPPKP KDTLMISRTP EVTCVVVDVS QEDPEVQFNW YVDGVEVHNA KTKPREEQFN STYRVVSVLT VLHQDWLNGK EYKCKVSNKG LPSSIEKTIS KAKGQPREPQ VYTLPPSQEE MTKNQVSLTC LVKGFYPSDI AVEWESNGQP ENNYKTTPPV LDSDGSFFLY SRLTVDKSRW QEGNVFSCSV MHEALHNHYT QKSLSLSLGK (heavy chain) QVQLQESGPG LVKPSETLSL TCTVSGGSIS SYYWSWIRQP PGKGLEWIGY IYYSGITHYN PSLKSRVTIS VDTSKIQFSL KLSSVTAADT AVYYCARWGV RRDYYYYGMD VWGQGTTVTV SSASTKGPSV FPLAPCSRST SESTAALGCL VKDYFPEPVT VSWNSGALTS GVHTFPAVLQ SSGLYSLSSV VTVPSSSLGT KTYTCNVDHK PSNTKVDKRV ESKYGPPCPP CPAPPVAGPS VFLFPPKPKD TLMISRTPEV TCVVVDVSQE DPEVQFNWYV DGVEVHNAKT KPREEQFNST YRVVSVLTVL HQDWLNGKEY KCKVSNKGLP SSIEKTISKA KGQPREPQVY TLPPSQEEMT KNQVSLTCLV KGFYPSDIAV EWESNGQPEN NYKTTPPVLD SDGSFFLYSR LTVDKSRWQE GNVFSCSVMH EALHNRFTQK SLSLSPGK (Light chain) EIVLTQSPGT LSLSPGERAT LSCRASQSVS SSYLAWYQQK PGQAPRLLIY GASSRATGIP DRFSGSGSGT DFTLTISRLE PEDFAVYYCQ QYGSSPWTFG QGTKVEIKRT VAAPSVFIFP PSDEQLKSGT ASVVCLLNNF YPREAKVQWK VDNALQSGNS QESVTEQDSK SDTYSLSSTL TLSKADYEKH KVYACEVTHQ GLSSPVTKSF NRGEC (Disulfide bridge: H22-H96, H138-L215, H151-H207, H230-h228, H223-h231, H264-H324, H370-H428, h22-h95, h136-L'215, h149-h205, h262-h322, h368-h426, L23-L89, L135-L195, L'23-L'89, L'135-L'195)

Efficacy:
  Antineoplastic

Targets:
  FOLH1 (PSMA)
  CD28

Pathways of the targets:
  Cell adhesion molecule (CAM) interaction (hsa04514)
  T cell receptor signaling pathway (hsa04660)
  Intestinal immune network for IgA production (hsa04672)
  Folate transport and metabolism (hsa04981)
  Prostate cancer (hsa05215)

Classification:
  Target-based classification of drugs > Peptidases and inhibitors > Metallo peptidases > Family M28 > FOLH1 (PSMA)
  Target-based classification of drugs > Cell surface molecules and ligands > Other cell surface molecules > CD molecules > CD28

Comment:
  Treatment of prostate cancer

Cross-references:
  CAS: 2657613-60-8
  PubChem: 497620979
